L-Galactono-1,5-lactone <=> L-Galactono-1,4-lactone
KEGG reaction R13713

[Equation]
L-Galactono-1,5-lactone <=> L-Galactono-1,4-lactone
